A KEGG ortholog group

Pathways:
MicroRNAs in cancer (map05206)

Name of this ortholog: microRNA 331
KEGG ortholog K17374
Symbol: MIR331

Genes in model organisms:
Homo sapiens (human): MIR331
Mus musculus (house mouse): Mir331
